Ligand: tibulizumab
Type: antibody

Targets:
BAFF (antibody, binding, selective; pKd 10.2; human)
IL-17A (antibody, binding, selective; pKd 10.9; human)